pth3r (ZFIN:ZDB-GENE-991123-12)
GO-CAM causal activity model. Organism: Danio rerio.

Annotated activities:
- pth3r has parathyroid hormone receptor activity [direct assay: PMID 10965877]
- pth3r has peptide hormone binding [direct assay: PMID 10497171]